(S)-Hydroxydecanoyl-CoA
KEGG compound C05264
Also called: (S)-3-Hydroxydecanoyl-CoA

## Properties
- Formula: C31H54N7O18P3S
- Exact mass: 937.2459
- Mol weight: 937.79

## Reactions
- (S)-Hydroxydecanoyl-CoA + NAD+ <=> 3-Oxodecanoyl-CoA + NADH + H+ (R04743, EC 1.1.1.211, 1.1.1.35)
- (S)-Hydroxydecanoyl-CoA <=> trans-Dec-2-enoyl-CoA + H2O (R04744, EC 4.2.1.17, 4.2.1.74)

## Pathways
- Fatty acid elongation (map00062)
- Fatty acid degradation (map00071)
- Metabolic pathways (map01100)
- Fatty acid metabolism (map01212)

## Modules
- Fatty acid elongation in mitochondria (M00085)
- beta-Oxidation (M00087)

## Classification
- Lipids > FA  Fatty acyls > FA07 Fatty esters > FA0705 Fatty acyl CoAs

## Cross-references
- PubChem: 7651
- ChEBI: 28325
- LIPIDMAPS: LMFA07050403
- PDB-CCD: HSC[PDBj]
- J-GLOBAL: J2.755.093B
